References for The P-Conotoxin Cystine Knot (P-CCK) Family (TC 8.B.22)

Miles, L.A., C.Y. Dy, J. Nielsen, K.J. Barnham, M.G. Hinds, B.M. Olivera, G. Bulaj, and R.S. Norton. (2002). Structure of a novel P-superfamily spasmodic conotoxin reveals an inhibitory cystine knot motif. J. Biol. Chem. 277: 43033-43040.
Pi, C., J. Liu, C. Peng, Y. Liu, X. Jiang, Y. Zhao, S. Tang, L. Wang, M. Dong, S. Chen, and A. Xu. (2006). Diversity and evolution of conotoxins based on gene expression profiling of Conus litteratus. Genomics 88: 809-819.